Metoclopramide
Mustela putorius furo, Comparative Toxicogenomics Database, MeSH D008787

Interactions in context:
- Metoclopramide binds to and results in decreased activity of HTR3A protein (PMID 10884508)
